One subsystem of iEC042_1314, a genome-scale metabolic model of Escherichia coli 042: 1 reaction.

reaction | equation | compartment | EC | gene rule | PMID
Urocanase | H2O + Urocanate => 4-Imidazolone-5-propanoate | cytosol | 4.2.1.49 | - | - Closed in the default model.

Subsystem: Histidine metabolism